Category: Pleckstrin-homology domain
Organism: Homo sapiens
Source: OPM, family

Members (3):
- DNM1, DNM2, PLEKHA8